Overview diagram describing the mechanism of the inhibitory effect of HF-MSCs on HSCs
ECM1 modified HF-MSCs targeting HSC attenuate liver cirrhosis by inhibiting the TGF-β/Smad signaling pathway. Qi Liu, et al. Cell Death Discov. 2022;8:51. PMC8827057, F8

In a healthy liver, ECM1 interacts with αV integrin to maintain the latent state of TGF-β. After liver injury, ECM1 levels are decreased, leading to the activation of TGF-β by αV integrin, which in turn activates HSCs through the TGF-β/Smad pathway. ECM1-HF-MSCs can inhibit the activation of TGF-β through exogenous supplementation with ECM1, which in turn affects the activation of HSCs, thereby alleviating LC.

Candidate Homo sapiens genes, from OCR of the figure and alias matching: ECM1, SMAD2, SMAD3, SMAD4
